# UDP-L-Ara4O
KEGG compound C16155
Also called: UDP-4''-ketopentose; Uridine 5'-diphospho-beta-(L-threo-pentapyranosyl-4''-ulose); UDP-beta-L-threo-pentapyranos-4-ulose; UDP-4-keto-D-xylose

[Properties]
Formula: C14H20N2O16P2
Exact mass: 534.0288
Mol weight: 534.26

[Reactions]
UDP-glucuronate + NAD+ <=> UDP-L-Ara4O + CO2 + NADH + H+ (R07658, EC 1.1.1.305)
UDP-L-Ara4O + L-Glutamate <=> UDP-L-Ara4N + 2-Oxoglutarate (R07659, EC 2.6.1.87)

[Pathways]
O-Antigen nucleotide sugar biosynthesis (map00541)
Metabolic pathways (map01100)
Biosynthesis of nucleotide sugars (map01250)

[Modules]
Und-P-alpha-L-Ara4N biosynthesis, UDP-Glc => UDP-L-Ara4FN => Und-P-alpha-L-Ara4N (M00761)

[Cross-references]
PubChem: 47205465
ChEBI: 47028
J-GLOBAL: J2.731.941F
